Organism: Mus musculus

Ligands in cell-cell communication lists:
- Igf1 (Insulin-like growth factor 1): listed by Yuzwa 2016

Receptor: Igfbp1
Protein name: Insulin-like growth factor-binding protein 1